Left side:
- (S)-benzodiazepinedione [(3S)-3-(1H-Indol-3-ylmethyl)-3H-1,4-benzodiazepine-2,5-diol]: CHEBI:192693; formula C18H15N3O2, charge 0; SMILES O=C1N[C@@H](Cc2c[nH]c3ccccc23)C(=O)Nc2ccccc21
- dimethylallyl diphosphate [prenyl diphosphate(3−)]: CHEBI:57623; formula C5H9O7P2, charge -3; SMILES CC(C)=CCOP(=O)([O-])OP(=O)([O-])[O-]
Right side:
- (2R,3S,11S)-aszonalenin [(2R,3S,11S)-aszonalenin zwitterion]: CHEBI:192692; formula C23H23N3O2, charge 0; SMILES C=CC(C)(C)[C@]12C[C@H]3C([O-])=[NH+]c4ccccc4C(=O)N3[C@H]1Nc1ccccc12
- diphosphate [diphosphate(3−)]: CHEBI:33019; formula HO7P2, charge -3; SMILES O=P([O-])([O-])OP(=O)([O-])O
Reaction SMILES (left to right): O=C1N[C@@H](CC2=CNC3=CC=CC=C23)C(=O)NC2=CC=CC=C12.CC(C)=CCOP(=O)([O-])OP(=O)([O-])[O-]>>[H][C@@]12C[C@]3(C(C)(C)C=C)C4=CC=CC=C4N[C@]3([H])N1C(=O)C1=CC=CC=C1/[NH+]=C\2[O-].O=P([O-])([O-])OP(=O)([O-])O
Status: approved, chemically balanced.

Enzymes curated in Swiss-Prot (1 proteins, 1 organisms):
- Aspergillus fischeri (strain ATCC 1020 / DSM 3700 / CBS 544.65 / FGSC A1164 / JCM 1740 / NRRL 181 / WB 181) (Neosartorya fischeri): anaPT, Indole diterpene prenyltransferase anaPT (A1DN10; physiological direction left-to-right; experimental; PMID:19421461)

Literature: PMID:19421461

These participants make up RHEA:73723: (S)-benzodiazepinedione + dimethylallyl diphosphate = (2R,3S,11S)-aszonalenin + diphosphate
